Phosphatidylcholine Biosynthesis PC(11M3/11M3) (SMP0030291, PW031173)

Organism: Homo sapiens
Category: Metabolite Pathway / Metabolic

Description:
Phosphatidylcholines (PC) are a class of phospholipids that incorporate a phosphocholine headgroup into a diacylglycerol backbone. They are the most abundant phospholipid in eukaryotic cell membranes and has both structural and signalling roles. In eukaryotes, there exist two phosphatidylcholine biosynthesis pathways: the Kennedy pathway and the methylation pathway. The Kennedy pathway begins with the direct phosphorylation of free choline into phosphocholine followed by conversion into CDP-choline and subsequently phosphatidylcholine. It is the major synthesis route in animals. The methylation pathway involves the 3 successive methylations of phosphatidylethanolamine to form phosphatidylcholine. The first reaction of the Kennedy pathway involves the cytosol-localized enzyme choline/ethanolamine kinase catalyzing the conversion of choline into phosphocholine. Second, choline-phosphate cytidylyltransferase, localized to the endoplasmic reticulum membrane, catalyzes the conversion of phosphocholine to CDP-choline. Last, choline/ethanolaminephosphotransferase catalyzes phosphatidylcholine biosynthesis from CDP-choline. It requires either magnesium or manganese ions as cofactors. A parallel Kennedy pathway forms phosphatidylethanolamine from ethanolamine - the only difference being a different enzyme, ethanolamine-phosphate cytidylyltransferase, catalyzing the second step. Phosphatidylethanolamine is also synthesized from phosphatidylserine in the mitochondrial membrane by phosphatidylserine decarboxylase. Phosphatidylethanolamine funnels into the methylation pathway in which phosphatidylethanolamine N-methyltransferase (PEMT) then catalyzes three sequential N-methylation steps to convert phosphatidylethanolamine to phosphatidylcholine. PEMT uses S-adenosyl-L-methionine as a methyl donor.

Reactions:
1. PS(11M3/11M3) => PE(11M3/11M3) + Carbon dioxide; enzyme: Phosphatidylserine decarboxylase proenzyme (PISD)
2. PE(11M3/11M3) + S-Adenosylmethionine => S-Adenosylhomocysteine + PE-NMe(11M3/11M3); enzyme: Phosphatidylethanolamine N-methyltransferase (PEMT)
3. PE-NMe(11M3/11M3) + S-Adenosylmethionine => S-Adenosylhomocysteine + PE-NMe2(11M3/11M3); enzyme: Phosphatidylethanolamine N-methyltransferase (PEMT); EC 2.1.1.71
4. PE-NMe2(11M3/11M3) + S-Adenosylmethionine => PC(11M3/11M3) + S-Adenosylhomocysteine; enzyme: Phosphatidylethanolamine N-methyltransferase (PEMT); EC 2.1.1.71
5. Ethanolamine + Adenosine triphosphate => Adenosine diphosphate + Hydrogen Ion + O-Phosphoethanolamine; enzyme: Choline kinase alpha (CHKA); EC 2.7.1.82
6. Cytidine triphosphate + O-Phosphoethanolamine => CDP-Ethanolamine + Pyrophosphate; enzyme: Ethanolamine-phosphate cytidylyltransferase (PCYT2); EC 2.7.7.14
7. CDP-Ethanolamine + DG(11M3/11M3/0:0) => Cytidine monophosphate + PE(11M3/11M3); enzyme: Choline/ethanolaminephosphotransferase 1 (CEPT1)
8. Choline + Adenosine triphosphate => Adenosine diphosphate + Phosphorylcholine; enzyme: Choline kinase alpha (CHKA)
9. Cytidine triphosphate + Phosphorylcholine => CDP-Choline + Pyrophosphate; enzyme: Choline-phosphate cytidylyltransferase A (PCYT1A); EC 2.7.7.15
10. CDP-Choline + DG(11M3/11M3/0:0) => Cytidine monophosphate + PC(11M3/11M3) + Hydrogen Ion; enzyme: Choline/ethanolaminephosphotransferase 1 (CEPT1)

Proteins:
Phosphatidylethanolamine N-methyltransferase (PEMT, Q9UBM1); Phosphatidylserine decarboxylase proenzyme (PISD, Q9UG56); Ethanolamine-phosphate cytidylyltransferase (PCYT2, Q99447); Choline/ethanolaminephosphotransferase 1 (CEPT1, Q9Y6K0); Choline kinase alpha (CHKA, P35790); Choline-phosphate cytidylyltransferase A (PCYT1A, P49585)

Metabolites:
Adenosine diphosphate; Adenosine triphosphate; CDP-Choline; CDP-Ethanolamine; Carbon dioxide; Choline; Cytidine monophosphate; Cytidine triphosphate; DG(11M3/11M3/0:0); Ethanolamine; Hydrogen Ion; O-Phosphoethanolamine; PC(11M3/11M3); PE(11M3/11M3); PE-NMe(11M3/11M3); PE-NMe2(11M3/11M3); PS(11M3/11M3); Phosphorylcholine; Pyrophosphate; S-Adenosylhomocysteine; S-Adenosylmethionine

References:
PMID 19915674, PMID 22791820, PMID 10893425, PMID 24387990, PMID 24387991, PMID 7918629, PMID 9083101, PMID 14702039